kassinin
Type: peptide

Targets:
- NK1 receptor [TACR1] (agonist, full agonist; pIC50 6.6-7.1; human; PMID 8702757)
- NK3 receptor [TACR3] (agonist, full agonist; pIC50 6.7-7.0; human; PMID 8702757)